# HIF1A-AS1 (HIF1A antisense RNA 1)

Organism: Homo sapiens
Source: OmniPath curated lncRNA targets

Targets, direction not stated (4):
- BCL2 (BCL2 apoptosis regulator): ncRDeathDB; PMID 25550800
- SMARCA4 (SWI/SNF related BAF chromatin remodeling complex subunit ATPase 4): ncRDeathDB; PMID 24875884
- CASP8 (caspase 8): ncRDeathDB; PMID 25550800
- CASP3 (caspase 3): ncRDeathDB; PMID 25550800
